3 reactions in ModelSEED biochemistry, ordered through shared intermediates.

1. Acetyl-CoA + L-Serine <=> CoA + O-Acetyl-L-serine
  acetyl-CoA:L-serine O-acetyltransferase, rxn00423; EC 2.3.1.30; dG'0 -1.6 +/- 0.0 kcal/mol (openTECR)
2. H2O + Selenocystathionine <=> NH3 + Pyruvate + Selenohomocysteine
  Selenocystathionine L-homocysteine-lyase (deaminating), rxn03379; EC 4.4.1.8
3. 5-Methyltetrahydropteroyltri-L-glutamate + Selenohomocysteine => Selenomethionine + tetrahydropteroyl tri-L-glutamate
  RXN-12730.c, rxn23136; EC 2.1.1.14

These steps belong to the MetaCyc pathway seleno-amino acid biosynthesis (plants).
Classes: Selenium Metabolism; Seleno-Amino Acid Detoxification; Other Amino Acid Biosynthesis; Detoxification; Inorganic Nutrient Metabolism; Amino Acid Biosynthesis; Degradation/Utilization/Assimilation
Contained in: superpathway of seleno-compound metabolism